Text mining of the figure suggests these Homo sapiens genes: AR, SRC, FGR, FYN, YES1, KRAS, HRAS, NRAS, MAP2K7, MAP2K1, MAP2K2, EPHB2, MAPK1, MAPK3, CCND1, CCND2, CCND3, ESR2

Caption: Estrogen or androgen stimulation rapidly leads to extranuclear assembly of estrogen receptor (ERβ)/androgen receptor (AR)/Src ternary complex in LNCaP cells. Once fully activated, Src tyrosine kinase triggers activation of Ras and its dependent kinase cascade. Activation of this signaling pathway increases cyclin D1 expression and promotes cell cycle progression in LNCaP cells. As discussed in the main text, the transcriptional activity mediated by ERβ might overcome the non-transcriptional activity of the receptor, thereby leading to cell cycle arrest and/or apoptosis.
Paper: Estrogens and Their Receptors in Prostate Cancer: Therapeutic Implications. Erika Di Zazzo, et al. Front Oncol. 2018;8:2. PMC5778111, F2
Pathway figure: Assembly of estrogen receptor/androgen receptor/Src ternary complex
